angiotensin I (1-9)
Homo sapiens, Comparative Toxicogenomics Database, MeSH C506331

Interactions in context:
- [ACE2 protein results in increased cleavage of AGT protein] which results in increased abundance of angiotensin I (1-9) (PMID 12623933)
